Curated chemical-gene interactions, Comparative Toxicogenomics Database
Organism: Caligus rogercresseyi

Interactions in context:
- the compound binds to and results in increased activity of GLC-1 protein (PMID 25255455)

Compound: emamectin (MeSH C443359)
